Frem2: innate immunity interactions
Curated in InnateDB. Organism: Mus musculus.

- Frem2 interacts with Irf8 (physical association; Frem2 dna). chromatin immunoprecipitation array, macrophage, ascites, PMID 21731497